Automatic matches of the figure's words to Homo sapiens gene names (unchecked): NLRP3, IL1B, HMGB1, AIM2

Caption: Autophagy pathway: signaling systems and three proposed membrane sources in autophagosome formation. ER, endoplasmic reticulum. PM, plasma membrane. MT, mitochondria. Model 1: The central membranous structure, omegasome (Ω-some) is derived from the ER (ER cradle model), and is believed to be an early precursor of autophagic isolation membranes (IM) or phagophores. Phagophore crescents close to form double membrane autophagosomes that fuse with lysosomal intermediates to form the degradative organelles, autolysosomes. Model 2: Mitochondria may contribute membrane or phosphatidylinositol (PE) of relevance for LC3 (A, B and C; and other Atg8 paralogs, GABARAP and GATE-16) C-terminal lipidation into the LC3-II, autophagic membrane-associated form. Mitochondria may also be a source of reactive oxygen species that inactivate ATG4, an LC3 dilipidating enzyme. Mitochondria are also one of the major target substrates for autophagic elimination. Model 3: Plasma membrane Atg16L1-positive (initially LC3-negative) vesicles may contribute to autophagic membrane growth. Factors in the left upper corner represent upstream signaling systems (AMPK, mammalian Tor [mTor], Ral) controlling induction of autophagy in response to nutritional and cellular energetics signals. Beclin 1 (BEC-1) and class III phosphatidylinositol 3-kinase hVPS34 cooperate in control of phosphatidylinositol 3-phosphate (PI3P) structures that start with Ω-some, identifiable by the marker DFCP-1 for which a functional role in autophagy is yet to be established. NBR1 and p62 (also known as sequestosome 1) are autophagic adaptor proteins that capture cargo and interact with LC3; p62 is also present very early at the sites leading to omegasome formation, and is furthermore found in complexes with mTOR that sense amino acid starvation (not shown). Ambra and Atg14L are additional factors interacting with Beclin 1 complexes that are responsible for the early autophagosomal pathway. The lipid kinase hVPS34 interacts with UVRAG and additional factors (not shown) to control autophagosomal maturation into autolysosomes. Several systems and tethering systems along the different stages of the early secretory pathway and the Golgi apparatus (TRAPP, COG, GRASP) influence the formation, expansion (contributed by the only Atg integral membrane protein Atg9) and maturation of autophagosomal organelles.
Paper: Autophagy intersections with conventional and unconventional secretion in tissue development, remodeling and inflammation. Vojo Deretic, et al. Trends Cell Biol. ;22(8):397-406. PMC3408825, F1
Pathway figure: Autophagy pathway: signaling systems and three proposed membrane sources in autophagosome formation
